One subsystem of Berzins2022 - Crypthecodinium cohnii medium scale model (BioModels MODEL2112300001), a genome-scale metabolic model of Crypthecodinium cohnii: 1 reaction.

1. Ribulose 5-phosphate 3-epimerase, EC 5.1.3.1
   D-Ribulose 5-phosphate <=> D-Xylulose 5-phosphate  (cytoplasm)
   Note: Included by getKEGGModelForOrganism (using HMMs)

Subsystem: Pentose and glucuronate interconversions